Akip1 (MGI:MGI:3041226)
GO-CAM causal activity model. Organism: Mus musculus.

Annotated activities:
- Akip1 acts causally upstream of or within substrate adhesion-dependent cell spreading [genetic interaction: PMID 17227220]
- Akip1 has protein binding; input Rac1 [physical interaction: PMID 17227220]
Other statements:
- Akip1 (located in nucleus) [sequence orthology: GO_REF:0000008]
- Akip1 (located in perinuclear region of cytoplasm) [sequence orthology: GO_REF:0000008]